Regulated operon: ypbS
Species: Bacillus subtilis 168
Database: DBTBS 4.1

Genes
Genes Synonyms Direction Genome position Function COG ID
ypbS
- 2312207..2312464

 

Operon evidence: Genome analysis
Reference: Genbank L77246

Promoters

No Data

Terminator

Terminator sequence Absolute position Position from stop codon Free energy [kcal/mol] Downstream of
TCAAACAGTATCTCTAATTAAAGAGATACTGTTTTTTATTTTTGGG
     >>>>>>>>>>      <<<<<<<<<<
2311948..2311973
234..259
-15.4
ypbS
